CCP110 (centriolar coiled-coil protein 110)
Homo sapiens, PhosphoSitePlus regulatory sites

Protein type: Cell cycle regulation
UniProt: O43303

Modified sites with a known effect (9):
- S45 phosphorylation: FHGVAILsPLLNIEK | domain CaM_bind | function: intracellular localization | process: cell cycle regulation | PMID 12361598
- S98 phosphorylation: VRKAPNAsDFDQWEM | domain CaM_bind | process: cell cycle regulation | note: centrosome duplication | PMID 28562169
- S170 phosphorylation: RDSEGFNsPKQCDSS | function: intracellular localization | process: cell cycle regulation | PMID 12361598
- T194 phosphorylation: FPKTSSAtPQETLIS | function: intracellular localization | process: cell cycle regulation | PMID 12361598
- S366 phosphorylation: GSYAKLPsPEPSMSP | function: intracellular localization | process: cell cycle regulation | PMID 12361598
- S372 phosphorylation: PSPEPSMsPKMHRRR | function: intracellular localization | process: cell cycle regulation | PMID 12361598
- S400 phosphorylation: PINACELsPKGKEQA | function: intracellular localization | process: cell cycle regulation | PMID 12361598
- S516 phosphorylation: ASSQCIAsPNFGTVS | function: intracellular localization | process: cell cycle regulation | PMID 12361598
- T566 phosphorylation: NTRQQMDtPMVSCGN | function: intracellular localization | process: cell cycle regulation | PMID 12361598
